Transferred to 3.4.11.4
EC 3.4.1.3
Class: Hydrolases > Acting on peptide bonds (peptidases) > alpha-Amino-acyl-peptide hydrolases (deleted sub-subclass)

[Comment]
* Transferred entry: aminotripeptidase. Now EC 3.4.11.4, tripeptide aminopeptidase

[History]
* EC 3.4.1.3 created 1961, deleted 1972
